Type: protein
Organism: Homo sapiens

Curated causal relations that act on it:
- ARIH1 (E3 ubiquitin-protein ligase ARIH1) destabilizes [this protein] by ubiquitination.
  Evidence (PMID 14623119; Homo sapiens, HEK-293 cell): Human homologue of Drosophila ariadne (HHARI) is a RING-IBR-RING domain protein identified through its ability to bind the human ubiquitin-conjugating enzyme, UbcH7. Thus, by promoting the ubiquitin-mediated degradation of 4EHP, HHARI may have a role in both protein degradation and protein translation.

Regulated entity: EIF4E2
Identifier: O60573
Protein name: Eukaryotic translation initiation factor 4E type 2